Curated chemical-gene interactions, Comparative Toxicogenomics Database
Organism: Homo sapiens

The compound affects the activity of protein:
- CASR (PMID 15068510)

The compound results in increased expression of protein:
- SPP1 (PMID 16886220)

Interactions in context:
- CASR protein results in increased susceptibility to the compound (PMID 15068510)
- TRPC4 protein affects the reaction [1-oleoyl-2-acetylglycerol results in increased transport of the compound] (PMID 11830588)
- TRPM6 protein affects the reaction [1-oleoyl-2-acetylglycerol results in increased transport of the compound] (PMID 11988098)
- TRPV6 protein results in increased uptake of the compound (PMID 21146870)

Effects on cell and tissue processes:
- the compound affects developmental process involved in reproduction, in Genitalia, Male (PMID 32653800)
- [Adenosine Triphosphate results in increased metal ion transport] which results in increased transport of the compound, in Erythrocytes, Cell Membrane (PMID 28721440)
- [Egtazic Acid results in increased metal ion transport] which results in increased export of the compound, in HEK293 Cells (PMID 28721440)
- [Lanthanum results in decreased metal ion transport] which results in decreased uptake of the compound, in HEK293 Cells (PMID 28721440)

Compound: Strontium (MeSH D013324)
